MNXR161754: Phospholipid: diacylglycerol acyltransferase (14:0/16:1(9Z)/16:0)

Reaction: 1,2-Diacyl-sn-glycerol(14:0/16:1(9Z)) + Phosphatidylethanolamine(18:2(9Z,12Z)/16:0) = 1-18:2(9Z,12Z)-2-lysophosphatidylethanolamine + Triacylglycerol (14:0/16:1(9Z)/16:0)
Not balanced or not checked.
Compounds:
- 1,2-Diacyl-sn-glycerol(14:0/16:1(9Z)) (MNXM1091499; biggM:12dgr1401619Z)
- Phosphatidylethanolamine(18:2(9Z,12Z)/16:0) (MNXM1093889; biggM:pe182n6160)
- 1-18:2(9Z,12Z)-2-lysophosphatidylethanolamine (MNXM1091656; biggM:1agpe182)
- Triacylglycerol (14:0/16:1(9Z)/16:0) (MNXM1094159; biggM:tag1401619Z160)

The same reaction in each source database:
- BiGG PLDAGAT_MYRS_HDE_PALM_PE_16_c (Phospholipid: diacylglycerol acyltransferase (14:0/16:1(9Z)/16:0)): 1-18:2(9Z,12Z)-2-lysophosphatidylethanolamine + Triacylglycerol (14:0/16:1(9Z)/16:0) = 1,2-Diacyl-sn-glycerol(14:0/16:1(9Z)) + Phosphatidylethanolamine(18:2(9Z,12Z)/16:0)
